Tyrosine metabolism in Acinetobacter baumannii ATCC 17978
Subsystem of iACB23LX: Novel high-quality model of A. baumannii ATCC 17978 (BioModels MODEL2309120001), a genome-scale metabolic model of Acinetobacter baumannii ATCC 17978. It holds 15 reactions and 18 genes.

1. 4 hydroxyphenylacetate 3 monooxygenase nadh (HPA3MO), EC 1.14.14.9
   4-Hydroxyphenylacetate + H+ + NADH + O2 => 3-4-Dihydroxyphenylacetate + H2O + NAD+  (cytosol)
   Genes: YP_001083780.1

2. 3 4 dihydroxyphenylacetate 2 3 dioxygenase (DHPDO), EC 1.13.11.15
   3-4-Dihydroxyphenylacetate + O2 => 2-Hydroxy-5-carboxymethylmuconate-Semialdehyde + H+  (cytosol)

3. 4 carboxy 2 hydroxymuconate 6 semialdehyde dehydrogenase (CMCMSAD), EC 1.1.1.312, 1.2.1.60
   2-Hydroxy-5-carboxymethylmuconate-Semialdehyde + H2O + NAD+ => 5-Carboxymethyl-2-hydroxymuconate + 2 H+ + NADH  (cytosol)

4. 5 carboxymethyl 2 hydroxymuconate delta isomerase (CMHMI), EC 5.3.3.10
   5-Carboxymethyl-2-hydroxymuconate + 3 H+ => 5-Carboxy-2-oxohept-3-enedioate  (cytosol)
   Genes: YP_001085125.1

5. Succinate-semialdehyde dehydrogenase (NAD) (SSALx), EC 1.2.1.16, 1.2.1.24
   H2O + NAD+ + Succinic semialdehyde => 2 H+ + NADH + Succinate  (cytosol)
   Genes: YP_001083889.1 or YP_001086271.1

6. Succinate-semialdehyde dehydrogenase (NADP) (SSALy), EC 1.2.1.16, 1.2.1.79
   H2O + NADP+ + Succinic semialdehyde => 2 H+ + NADPH + Succinate  (cytosol)
   Genes: YP_001083889.1 or YP_001086271.1

7. Tyramine:oxygen oxidoreductase(deaminating)(flavin-containing) (cytosol) (TYROXDAc), EC 1.4.3.21, 1.4.3.22, 1.4.3.4, 1.4.9.2, 1.4.99.4
   Tyramine + H2O + O2 => 4-Hydroxyphenylacetaldehyde + Hydrogen peroxide + Ammonium  (cytosol)
   Genes: YP_001084883.1

8. 4-(2-Aminoethyl)-1,2-benzenediol:oxygen oxidoreductase(deaminating)(flavin-containing) (42A12BOOX), EC 1.4.3.21, 1.4.3.4, 1.4.9.2, 1.4.99.4
   Dopamine + H2O + O2 => 3,4-Dihydroxyphenylacetaldehyde + Hydrogen peroxide + Ammonium  (cytosol)
   Genes: YP_001084883.1

9. Aldehyde dehydrogenase 3 4 dihydroxyphenylacetaldehyde NAD (34DHALDD), EC 1.2.1.29, 1.2.1.3, 1.2.1.5
   H2O + NAD+ + 3,4-Dihydroxyphenylacetaldehyde => 2 H+ + NADH + 3-4-Dihydroxyphenylacetate  (cytosol)
   Genes: YP_001084881.1

10. 4 Hydroxyphenylpyruvateoxygen oxidoreductase (34HPPOR), EC 1.13.11.27
   3-(4-Hydroxyphenyl)pyruvate + O2 => CO2 + Homogentisate  (cytosol)
   Genes: YP_001086409.1

11. Homogentisateoxygen 1 2 oxidoreductase  decyclizing (HGNTOR), EC 1.13.11.5
   Homogentisate + O2 => 4 Maleylacetoacetate + H+  (cytosol)

12. Maleylacetoacetate isomerase (MACACI), EC 5.2.1.2
   4 Maleylacetoacetate => 4 Fumarylacetoacetate  (cytosol)
   Genes: YP_001083223.1 or YP_001084442.1 or YP_001085116.1 or YP_001086406.1

13. Fumarylacetoacetase (FUMAC), EC 3.7.1.2
   4 Fumarylacetoacetate + H2O => Acetoacetate + Fumarate + H+  (cytosol)
   Genes: YP_001086405.1

14. Tyrosine transaminase (TYRTA), EC 2.6.1.1, 2.6.1.5, 2.6.1.57, 2.6.1.9
   2-Oxoglutarate + L-Tyrosine <=> 3-(4-Hydroxyphenyl)pyruvate + L-Glutamate  (cytosol)
   Genes: YP_001083168.1 or YP_001083734.1 or YP_001084498.1 or YP_001085022.1 or YP_001085528.1 or YP_001086361.1

15. Tyrosine transaminase  irreversible (TYRTAi), EC 2.6.1.1, 2.6.1.5, 2.6.1.57, 2.6.1.9
   3-(4-Hydroxyphenyl)pyruvate + L-Glutamate => 2-Oxoglutarate + L-Tyrosine  (cytosol)
   Genes: YP_001083168.1 or YP_001083734.1 or YP_001085528.1